Dihydrochelirubine (cpd03089) in ModelSEED biochemistry

formula C21H17NO5, charge 0, mass 363.0; SMILES COc1cc2c(c3c1-c1ccc4cc5c(cc4c1N(C)C3)OCO5)OCO2; InChIKey JPXUJRDPZQUCNV-UHFFFAOYSA-N

Synonyms: 13, 14-dihydro-5-methoxy-13-methyl-[1, 3]benzodioxolo[5, 6-c]-1, 3-dioxolo[4, 5-i]phenanthridine; 13,14-Dihydro-5-methoxy-13-methyl-[1,3]benzodioxolo[5,6-c]-1,3- dioxolo[4,5-i]phenanthridine; 13,14-Dihydro-5-methoxy-13-methyl-[1,3]benzodioxolo[5,6-c]-1,3-dioxolo[4,5-i]phenanthridine; 5-methoxy-13-methyl-13,14-dihydro-2H,10H-[1,3]dioxolo[4,5-i][1,3]dioxolo[4',5':4,5]benzo[1,2-c]phenanthridine

KEGG C05194; MetaCyc DIHYDROCHELIRUBINE; ChEBI 17789

Formed in:
- S-Adenosyl-L-methionine + 10-Hydroxydihydrosanguinarine <=> S-Adenosyl-homocysteine + H+ + Dihydrochelirubine (rxn03221, EC 2.1.1.119)
Consumed in:
- O2 + H+ + Dihydrochelirubine => H2O2 + Chelirubine (rxn03220, EC 1.5.3.12)
- NADPH + O2 + H+ + Dihydrochelirubine => H2O + NADP + 12-Hydroxychelirubine (rxn03222, EC 1.14.13.57)
- Dihydrochelirubine + NAD-P-OR-NOP <=> Chelirubine + NADH-P-OR-NOP (rxn42789, EC 1.3.1.107)
- O2 + Dihydrochelirubine + Reduced flavin <=> H2O + Flavin (rxn47202, EC 1.14.14.101)
- O2 + Dihydrochelirubine + reduced [NADPH--hemoprotein reductase] <=> H2O + H+ + 12-Hydroxychelirubine + oxidized [NADPH--hemoprotein reductase] (rxn48602)
- NAD + Dihydrochelirubine <=> NADH + Chelirubine (rxn51417)
- NADP + Dihydrochelirubine <=> NADPH + Chelirubine (rxn51418)